Organism: Arabidopsis thaliana

Ligands in cell-cell communication lists:
CHAL: listed by PlantPhoneDB; from BIOGRID

Receptor: PIP2B